CTP biosynthesis via de novo pathway in Methanococcus maripaludis (strain DSM 14266 / JCM 13030 / NBRC 101832 / S2 / LL)

Class: Pyrimidine metabolism

Sub-pathway: UDP from UMP (UMPK route)
Step 1 of 1: Uridylate kinase, gene pyrH (MMP0385), UniProt Q6M086, EC 2.7.4.22
  UMP + ATP = UDP + ADP [RHEA:24400]
  Regulation: Inhibited by UTP.
  Location: Cytoplasm
  Evidence for the pathway: by sequence model

Sub-pathway: CTP from UDP
Step 2 of 2: CTP synthase, gene pyrG (MMP0893), UniProt Q6LYU4, EC 6.3.4.2
  UTP + L-glutamine + ATP + H2O = CTP + L-glutamate + ADP + phosphate + 2 H(+) [RHEA:26426]
  L-glutamine + H2O = L-glutamate + NH4(+) [RHEA:15889]
  UTP + NH4(+) + ATP = CTP + ADP + phosphate + 2 H(+) [RHEA:16597]
  Regulation: Allosterically activated by GTP, when glutamine is the substrate; GTP has no effect on the reaction when ammonia is the substrate. The allosteric effector GTP functions by stabilizing the protein conformation that binds the tetrahedral intermediate(s) formed during glutamine hydrolysis. Inhibited by the product CTP, via allosteric rather than competitive inhibition.
  Evidence for the pathway: by sequence model
